Pathway figure: Proposed signaling pathway elucidated the molecular mechanisms involved in this study
Paper: Characterization of ADGRG6 as a potential molecular oncotarget of pancreatic cancer. Qian-hui Gu, et al. Cell Death Dis. 2026 Dec;17(1). PMC13316050, F11
Possible Mus musculus genes, matched automatically to the figure's text: Adgrg6, Mtor, Gy

Caption: ADGRG6 activates the Akt-mTOR signaling pathway mediated by Gαi3, facilitating the proliferation of pancreatic cancer cells both in vitro and in vivo, suggesting its viability as a therapeutic target for pancreatic cancer treatment
